Operon: ytnP to malS operon
Species: Bacillus subtilis 168
Database: SubtiWiki

Genes in order:
1. ytnP (BSU_29890): lactonase-homolog protein
2. malS (BSU_29880): malate dehydrogenase (decarboxylating)
